Reaction: CTP + MocA-M1-M2 <-> Enzyme-ligand complex (SABIO-RK)

Also curated for: Escherichia coli EC 2.7.7.76 molybdenum cofactor cytidylyltransferase (PMID 21081498).